Pathway: glycerol degradation via glycerol kinase pathway
Organism: Nitratidesulfovibrio vulgaris (strain DP4) (Desulfovibrio vulgaris)

Class: Polyol metabolism

Sub-pathway: sn-glycerol 3-phosphate from glycerol
Step 1 of 1: Glycerol kinase, gene glpK (Dvul_0252), UniProt A1VA10, EC 2.7.1.30
  glycerol + ATP = sn-glycerol 3-phosphate + ADP + H(+) [RHEA:21644]
  Regulation: Inhibited by fructose 1,6-bisphosphate (FBP).
  Evidence for the pathway: by sequence model
